nor-LAAM (cpd16462) in ModelSEED biochemistry

formula C22H30NO2, charge 1, mass 340.0; SMILES CC[C@H](OC(C)=O)C(C[C@H](C)[NH2+]C)(c1ccccc1)c1ccccc1; InChIKey VWCUGCYZZGRKEE-UWJYYQICSA-O

Synonyms: L-alpha-Acetyl-N-normethadol

KEGG C16661

Formed in:
- LAAM => nor-LAAM (rxn11868, EC 1.14.14.1)
Consumed in:
- nor-LAAM => 2 H+ + dinor-LAAM (rxn11869, EC 1.14.14.1)